One subsystem of hanpo-GEM, a genome-scale metabolic model of Ogataea polymorpha: 1 reaction and 3 genes.

1. hydrogen peroxide reductase (thioredoxin), EC 1.11.1.15
   hydrogen peroxide + TRX1 => 2 H2O + TRX1 disulphide  (peroxisome)
   Genes: (OLD_sce_YGR209C and Hanpo2_93944) or (OLD_sce_YLR043C and Hanpo2_93944)
   Evidence: PMID 14640681

Subsystem: Sulfur relay system